Exchange and demand reactions in Methanothermobacter marburgensis str. Marburg
Subsystem of Casini2022 - Methanothermobacter marburgensis Marburg (BioModels MODEL2211290003), a genome-scale metabolic model of Methanothermobacter marburgensis str. Marburg. It holds 46 reactions.

Boundary reactions, extracellular, both ways: hydroxypyruvaldehyde phosphate, 2,3-dioxopropyl dihydrogen phosphate; 2-iminoacetate, Dehydroglycine; Acetaldehyde; nicotinate, 3-pyridinecarboxylic acid; Glycolaldehyde, Hydroxyacetaldehyde; Urea, Carbamide; S-Adenosyl-4-methylthio-2-oxobutanoate; biomass (Extracellular); Nicotinamide, Vitamin PP, Niacinamide; carbon dioxide; methane; H2, dihydrogen; Nickel ion, Ni2+_e; Cobalt ion, Co2+_ex; Iron II ion, Fe2+_e; Zinc cation, Zn2+_e; Magnesium cation, Mg2+_e; Calcium cation, Ca2+_e; Potassium cation, K+_e; Molybdate ion, MoO42-_e; Tungstate, WO42-_e; Sodium cation, Na+_e; Phosphate; Extracellular proton, H+_e; Propanoate, Propionate; Biotin, Vitamin H, Coenzyme R; 2-deoxy-D-glucose, 2-deoxyglucose; Nitrogen, dinitrogen; L-Cysteine; water; D-Glycerate, Glycerate, (R)-Glycerate, Glyceric acid; Ammonia; formate (extracellular); Acetate (extracellular; 5-Aminolevulinate (extracellular), 5-amino-4-oxopentanoate, 5-amino-4-oxo-pentanoic acid, 5-amino-levulinic acid; Pyruvate (extracellular); Succinate (extracellular); carbon monoxide (extracellular); Hydrogen sulfide (extracellular); Phenylacetic acid, phenylacetate (extracellular); 4-Hydroxyphenylacetate (Extracellular); Indole-3-acetate, Indole-3-acetic acid, (Indol-3-yl)acetate (extracellular); 4-Aminobenzoate, AB, 4-aminobenzoic acid (extracellular); Fumarate, Fumaric acid (extracellular); L-Proline; 5'-Deoxyadenosine, 5'-da.